A KEGG ortholog group

[Functional classification]
- KEGG Orthology (KO) > Brite Hierarchies > Protein families: genetic information processing > Transcription machinery
- Transcription machinery > Eukaryotic type > RNA polymerase II system > Other transcription-related factors > Others

This ortholog is transcription factor SPN1.
KEGG ortholog K17498
Symbol: SPN1, IWS1

[Genes in model organisms]
- Homo sapiens (human): IWS1
- Mus musculus (house mouse): Iws1
- Drosophila melanogaster (fruit fly): CG9915
- Caenorhabditis elegans (nematode): F13B12.1
- Saccharomyces cerevisiae (budding yeast): SPN1
- Arabidopsis thaliana (thale cress): IWS1, IWS2
- Rattus norvegicus (rat): Iws1
- Danio rerio (zebrafish): iws1
- Schizosaccharomyces pombe (fission yeast): iws1
- Oryza sativa japonica (Japanese rice): 4325206

[Cross-references]
- COG: COG5139
- GO: 0000991

[References]
- Lindstrom DL et al. Dual roles for Spt5 in pre-mRNA processing and transcription elongation revealed by identification of Spt5-associated proteins. Mol Cell Biol 23:1368-78 (2003) doi:10.1128/MCB.23.4.1368-1378.2003
- Zhang L et al. Spn1 regulates the recruitment of Spt6 and the Swi/Snf complex during transcriptional activation by RNA polymerase II. Mol Cell Biol 28:1393-403 (2008) doi:10.1128/MCB.01733-07
